Regulon: HrcA regulon
Species: Sphingopyxis alaskensis RB2256
Database: RegPrecise 3
Biological process: Heat shock response
Effector: Heat shock
Regulator family: HrcA
Regulator locus tag: Sala_0253
Regulog: HrcA - Sphingomonadales
Regulator type: Transcription factor
Regulation mode: repressor
Size: 2 genes in 1 operons
Method: comparative genomics reconstruction; positions are relative to the first gene's start codon

Regulated operons:
- groS-groL. Site: TTAGCACTCTCCTGTGGCGAGTGCTAA at -59 (score 7). Genes: groS (Sala_0453): Heat shock protein 60 family co-chaperone GroES; groL (Sala_0452): Heat shock protein 60 family chaperone GroEL.
